Caption: Demand-driven synthesis and multiple regulation of GSH. Maintenance of GSH homeostasis and increase in PC levels provide tolerance to zinc stress in transgenic tobacco overexpressing glyoxalase genes. Nontransgenic plants exposed to high levels of zinc not only undergo oxidative stress but also show an increase in MG levels. ROS and high MG levels cause damage to the plants. However, glyoxalase transgenics seem to be capable of detoxifying both of these harmful compounds and survive heavy-metal stress. Increased level of MG is directly detoxified through overexpression of glyoxalase pathway enzymes, and maintenance of GSH levels in transgenics could be involved in quenching of ROS generated upon stress. Also, GSH homeostasis helps in increased production of PCs, which might sequester the excess zinc ions through the PC-metal ion complex. γ-EC, (γ-glutamylcysteine); γ-ECS, (γ-glutamylcysteine synthetase); GS, (glutathione synthetase).
Paper: Transgenic Tobacco Overexpressing Glyoxalase Pathway Enzymes Grow and Set Viable Seeds in Zinc-Spiked Soils. Sneh L. Singla-Pareek, et al. Plant Physiol. 2006 Feb;140(2):613-623. PMC1361328, F6
Pathway figure: Demand-driven synthesis and multiple regulation of GSH
